SCO3226 regulon
Streptomyces coelicolor A3(2), Abasy Atlas

Activated targets (3):
- redD (SCO5877), transcriptional regulator RedD: weak evidence
- SCO5072, hydroxylacyl-CoA dehydrogenase: weak evidence
- SCO5087, actinorhodin polyketide beta-ketoacyl synthase alpha subunit: weak evidence

Repressed targets (51):
- SCO3205: weak evidence
- SCO3204: weak evidence
- SCO3207: weak evidence
- SCO3206: weak evidence
- SCO3201: weak evidence
- SCO3200: weak evidence
- trpE (SCO3214), anthranilate synthase component I: weak evidence
- SCO3209: weak evidence
- SCO3208: weak evidence
- SCO3241: weak evidence
- SCO3240: weak evidence
- SCO3229, 4-hydroxyphenylpyruvic acid dioxygenase: weak evidence
- SCO3242: weak evidence
- SCO3245: weak evidence
- SCO3244: weak evidence
- SCO3247, acyl CoA oxidase: weak evidence
- SCO3223, ABC transporter integral membrane protein: weak evidence
- SCO3222: weak evidence
- SCO3221: weak evidence
- SCO3220: weak evidence
- SCO3227, aminotransferase: weak evidence
- SCO3225, two component sensor kinase: weak evidence
- SCO3224, ABC transporter ATP-binding protein: weak evidence
- SCO5881, response regulator: strong evidence
- fabH2 (SCO3246), 3-oxoacyl-(acyl carrier protein) synthase III: weak evidence
- trpD2 (SCO3212), anthranilate phosphoribotransferase: weak evidence
- SCO3243: weak evidence
- SCO3199: weak evidence
- SCO3213, anthranilate synthase component II: weak evidence
- SCO3210, 2-dehydro-3-deoxyheptonate aldolase: weak evidence
- SCO3228, glycolate oxidase: weak evidence
- SCO3216: weak evidence
- SCO3217, transcriptional regulator: strong evidence
- SCO3215, hypothetical protein: weak evidence
- SCO3218: weak evidence
- SCO3219: weak evidence
- SCO3238: weak evidence
- SCO3239: weak evidence
- bar (SCO3203): weak evidence
- asnO (SCO3236): weak evidence
- SCO3230, CDA peptide synthetase I: weak evidence
- SCO3231, CDA peptide synthetase II: weak evidence
- SCO3232, CDA peptide synthetase III: weak evidence
- SCO3233, hydrolase: weak evidence
- SCO3235: weak evidence
- hrdD (SCO3202), RNA polymerase principal sigma factor: weak evidence
- SCO3237: weak evidence
- trpC2 (SCO3211), indoleglycerol phosphate synthase: weak evidence
- SCO3249, acyl carrier protein: weak evidence
- SCO3248, 3-oxoacyl-[acyl carrier protein] synthase II: weak evidence
- hasP (SCO3234), phosphotransferase: weak evidence

Targets with both effects (2):
- SCO3226, two component system response regulator: weak evidence
- actII-4 (SCO5085), actinorhodin cluster activator protein: strong evidence

Targets with no stated sign (5):
- SCO5090, actinorhodin polyketide synthase bifunctional cyclase/dehydratase: weak evidence
- SCO5091, cyclase: weak evidence
- actVB (SCO5092), actinorhodin polyketide dimerase: weak evidence
- SCO5089, actinorhodin polyketide synthase acyl carrier protein: weak evidence
- SCO5088, actinorhodin polyketide beta-ketoacyl synthase beta subunit: weak evidence
